Pathway: protein lipoylation via endogenous pathway
Organism: Pseudoalteromonas atlantica (strain T6c / ATCC BAA-1087)

Class: Protein modification

Sub-pathway: protein N(6)-(lipoyl)lysine from octanoyl-[acyl-carrier-protein]
Step 1 of 2: Octanoyltransferase, gene lipB (Patl_1554), UniProt Q15VL2, EC 2.3.1.181
  octanoyl-[ACP] + L-lysyl-[protein] = N(6)-octanoyl-L-lysyl-[protein] + holo-[ACP] + H(+) [RHEA:17665]
  Location: Cytoplasm
  Evidence for the pathway: by sequence model
Step 2 of 2: Lipoyl synthase, gene lipA (Patl_1553), UniProt Q15VL3, EC 2.8.1.8
  [[Fe-S] cluster scaffold protein carrying a second [4Fe-4S](2+) cluster] + N(6)-octanoyl-L-lysyl-[protein] + 2 oxidized [2Fe-2S]-[ferredoxin] + 2 S-adenosyl-L-methionine + 4 H(+) = [[Fe-S] cluster scaffold protein] + N(6)-[(R)-dihydrolipoyl]-L-lysyl-[protein] + 4 Fe(3+) + 2 hydrogen sulfide + 2 5'-deoxyadenosine + 2 L-methionine + 2 reduced [2Fe-2S]-[ferredoxin] [RHEA:16585]
  Cofactors: [4Fe-4S] cluster
  Location: Cytoplasm
  Function: Catalyzes the radical-mediated insertion of two sulfur atoms into the C-6 and C-8 positions of the octanoyl moiety bound to the lipoyl domains of lipoate-dependent enzymes, thereby converting the octanoylated domains into lipoylated derivatives.
  Evidence for the pathway: by sequence model
